Stress‐induced activation of the proline biosynthetic pathway in Bacillus subtilis: a population‐wide and single‐cell study of the osmotically controlled proHJ promoter
Stress‐induced activation of the proline biosynthetic pathway in Bacillus subtilis: a population‐wide and single‐cell study of the osmotically controlled proHJ promoter. Luiza P. Morawska, et al. Microb Biotechnol. 2022 Sep;15(9):2411-2425. PMC9437891, F1

(A) Schematic representation of the insertion of the reporter construct into a genomic locus in B. subtilis 168. The pSG1151 plasmid containing homologous proH sequence fused with sfGFP (Sp) was integrated into the chromosome in a Campbell‐like manner, upstream the native proHJ operon. (B) B. subtilis 168 response to mild osmostress (0.6 M NaCl) in SMM media. Enzymatic reactions related to osmotically induced proline biosynthesis are coloured in green, whereas the non‐stress related, anabolic pathway is marked with blue. Asterisk indicates products of proHJ translation followed in this study.
